Reaction: H2O + o-Nitrophenyl acetate <-> Acetate + o-Nitrophenol (SABIO-RK)
MetaNetX Reaction: MNXR131224

Homo sapiens: carboxylesterase (EC 3.1.1.1), CES1 (P23141). Source: Crystal structure of human carboxylesterase 1 complexed with the Alzheimer's drug tacrine: from binding promiscuity to selective inhibition (PMID 12725862).
  - H2O + o-Nitrophenyl acetate => o-Nitrophenol + Acetate; inhibited by 6,9-Diamino-2-ethoxyacridine; rate law Inhibition; recombinant; pH 7.4; concentration(o-Nitrophenyl acetate) 0.003 M, Ki(6,9-Diamino-2-ethoxyacridine) 1.71e-05 M
  - H2O + o-Nitrophenyl acetate => o-Nitrophenol + Acetate; inhibited by 9-Amino-6-chloro-2-methoxyacridine; rate law Inhibition; recombinant; pH 7.4; Ki(9-Amino-6-chloro-2-methoxyacridine) 5.8e-06 M, concentration(o-Nitrophenyl acetate) 0.003 M